Pathways involved in the self-sustaining cycle of IAPP (insulin amyloid polypeptide)-induced proteotoxic stress
Use of Small Organic Molecules to Improve Pancreatic Beta Cell Resilience to IAPP-Induced Proteotoxic Stress. Kai Valshon, et al. Int J Mol Sci. 2026 Apr;27(7). PMC13074196, F1

Pathways involved in the self-sustaining cycle of IAPP (insulin amyloid polypeptide)-induced proteotoxic stress. Legend: BiP (binding immunoglobulin protein), PERK (protein kinase RNA-like ER kinase), IRE1α (inositol-requiring enzyme-1 alpha), ATF6 (activating transcription factor-6), ATF6(N) (N-terminal domain of activating transcription factor-6), eIF2α (alpha subunit of eukaryotic translation initiation factor-2), ATF4 (activating transcription factor-4), CHOP (C/EBP homologous protein), JNK (C-jun amino terminal kinase), NLRP3 (NLR family pyrin domain containing 3), miR-17 (microRNA-17), TXNIP (thioredoxin interacting protein), XBP1 (X-box binding protein 1), XBP1s (spliced X-box binding protein 1), ERAD (ER-associated degradation), FoxA2 (Forkhead box protein A2), and p62 (sequestome 1)

Text mining of the figure suggests these Homo sapiens genes: APP, IAPP, ATF6, ATF4, XBP1, TXNIP, NLRP3
